Class: enzyme

Members:
beta adrenergic receptor kinase 1: GRK2 (G protein-coupled receptor kinase 2)
beta adrenergic receptor kinase 2: GRK3 (G protein-coupled receptor kinase 3)

Target family: Beta-adrenergic receptor kinases (βARKs)